Syntaxin-1A (gene STX1A, UniProt Q16623, HMDBP14644); also called Neuron-specific antigen HPC-1

Organism: Homo sapiens
Specific function: Plays an essential role in hormone and neurotransmitter calcium-dependent exocytosis and endocytosis (PubMed:26635000). Part of the SNARE (Soluble NSF Attachment Receptor) complex composed of SNAP25, STX1A and VAMP2 which mediates the fusion of synaptic vesicles with the presynaptic plasma membrane. STX1A and SNAP25 are localized on the plasma membrane while VAMP2 resides in synaptic vesicles. The pairing of the three SNAREs from the N-terminal SNARE motifs to the C-terminal anchors leads to the formation of the SNARE complex, which brings membranes into close proximity and results in final fusion. Participates in the calcium-dependent regulation of acrosomal exocytosis in sperm (PubMed:23091057). Plays also an important role in the exocytosis of hormones such as insulin or glucagon-like peptide 1 (GLP-1) (By similarity).
Domains: SNARE (PF05739), Syntaxin (PF00804)

Pathways
Amphetamine addiction (map05031); Huntington disease (map05016); Insulin secretion (map04911); Pathways of neurodegeneration - multiple diseases (map05022); SNARE interactions in vesicular transport (map04130); Synaptic vesicle cycle (map04721)

Gene Ontology
Biological process: response to gravity; positive regulation of calcium ion-dependent exocytosis; regulation of insulin secretion; vesicle docking; insulin secretion; cytokine-mediated signaling pathway; synaptic vesicle fusion to presynaptic active zone membrane; protein sumoylation; positive regulation of neurotransmitter secretion; vesicle fusion; exocytosis; intracellular protein transport; calcium ion-dependent exocytosis; positive regulation of excitatory postsynaptic membrane potential; synaptic vesicle endocytosis; neurotransmitter transport; protein insertion into ER membrane; synaptic vesicle exocytosis; synaptic vesicle docking; SNARE complex assembly; secretion by cell; regulation of synaptic vesicle priming; positive regulation of norepinephrine secretion; positive regulation of catecholamine secretion; neurotransmitter secretion
Cellular component: presynaptic active zone membrane; SNARE complex; synaptobrevin 2-SNAP-25-syntaxin-1a-complexin II complex; synaptobrevin 2-SNAP-25-syntaxin-1a-complexin I complex; synaptobrevin 2-SNAP-25-syntaxin-1a complex; cytosol; integral component of presynaptic membrane; voltage-gated potassium channel complex; integral component of synaptic vesicle membrane; integral to membrane; secretory granule; extracellular region; glutamatergic synapse; neuron projection; nuclear membrane; synaptic vesicle; axon; postsynaptic density; actomyosin; endomembrane system; plasma membrane
Molecular function: identical protein binding; myosin head/neck binding; calcium-dependent protein binding; chloride channel inhibitor activity; ATP-dependent protein binding; SNARE binding; SNAP receptor activity; protein N-terminus binding; protein domain specific binding; calcium channel inhibitor activity; kinase binding; ion channel binding; protein-containing complex binding

References
PMID 15489334, PMID 12853948, PMID 15822905, PMID 7622072, PMID 9311751, PMID 11977160, PMID 9177791, PMID 12586365, PMID 10644452, PMID 12730201, PMID 15459722, PMID 23091057, PMID 26635000